Folate biosynthesis in an unnamed organism
Subsystem of iKS1317 (BioModels BIOMD0000001087), a genome-scale metabolic model of an unnamed organism. It holds 16 reactions and 12 genes.
The model assigns no subsystems; reactions are grouped by the KEGG pathway of their KEGG reaction, so a group may be only a fragment of its pathway.

1. 4-amino-4-deoxychorismate synthase (ADCS), EC 2.6.1.85
   chorismate + L-Glutamine → 4-amino-4-deoxychorismate + L-Glutamate  (cytoplasm)
   Genes: SCO1547 or SCH69.21c

2. 4-aminobenzoate synthase (ADCL), EC 4.1.3.38
   4-amino-4-deoxychorismate → 4-Aminobenzoate + H+ + Pyruvate  (cytoplasm)

3. dihydropteroate synthase (DHPS2), EC 2.5.1.15
   4-Aminobenzoate + 6-hydroxymethyl-dihydropterin pyrophosphate → Dihydropteroate + Diphosphate  (cytoplasm)
   Genes: SCO3398 or SCO5141

4. dihydrofolate synthase (DHFS), EC 6.3.2.12, 6.3.2.17
   ATP + Dihydropteroate + L-Glutamate → ADP + 7,8-Dihydrofolate + H+ + Phosphate  (cytoplasm)
   Genes: SCO2614

5. dihydrofolate reductase (DHFR), EC 1.5.1.3
   7,8-Dihydrofolate + H+ + NADPH ⇌ NADP+ + 5,6,7,8-Tetrahydrofolate  (cytoplasm)

6. tetrahydrofolate synthase (THFGLUS), EC 6.3.2.17
   ATP + L-Glutamate + 5,6,7,8-Tetrahydrofolate → ADP + Phosphate + THF-L-glutamate  (cytoplasm)
   Genes: SCO2614

7. Dihydropteroate synthase (DHPS), EC 2.5.1.15
   4-Aminobenzoate + 6-hydroxymethyl dihydropterin → Dihydropteroate + H2O  (cytoplasm)
   Genes: SCO3398 or SCO5141

8. GTP cyclohydrolase I (r0120), EC 3.5.4.16
   GTP + H2O → Formamidopyrimidine nucleoside triphosphate  (cytoplasm)
   Genes: folE

9. GTP cyclohydrolase I (r0775), EC 3.5.4.16
   Formamidopyrimidine nucleoside triphosphate + H2O → 2,5-Diaminopyrimidine nucleoside triphosphate + Formate  (cytoplasm)
   Genes: folE

10. GTP cyclohydrolase I (r0777), EC 3.5.4.16
   2,5-Diaminopyrimidine nucleoside triphosphate → 2,5-Diamino-6-(5'-triphosphoryl-3',4'-trihydroxy-2'-oxopentyl)- amino-4-oxopyrimidine  (cytoplasm)
   Genes: folE

11. GTP cyclohydrolase I (r0708), EC 3.5.4.16
   2,5-Diamino-6-(5'-triphosphoryl-3',4'-trihydroxy-2'-oxopentyl)- amino-4-oxopyrimidine → 2-Amino-4-hydroxy-6-(erythro-1,2,3-trihydroxypropyl)dihydropteridine triphosphate + H2O + H+  (cytoplasm)
   Genes: folE

12. alkaline phosphatase (Dihydroneopterin) (AKP1), EC 3.1.3.1
   2-Amino-4-hydroxy-6-(erythro-1,2,3-trihydroxypropyl)dihydropteridine triphosphate + 3 H2O → Dihydroneopterin + 2 H+ + 3 Phosphate  (cytoplasm)
   Genes: SCF43A.18 or SCO1290 or SCO2068 or SCC75A.32c

13. dihydroneopterin aldolase reversible (DHNPA2r), EC 4.1.2.25
   Dihydroneopterin ⇌ 6-hydroxymethyl dihydropterin + Glycolaldehyde  (cytoplasm)
   Genes: SCO3400

14. 6-hydroxymethyl-dihydropterin pyrophosphokinase (HPPK2), EC 2.7.6.3
   6-hydroxymethyl dihydropterin + ATP → 6-hydroxymethyl-dihydropterin pyrophosphate + AMP + H+  (cytoplasm)
   Genes: SCO3401

15. ATP-dependent DNA helicase (DNMPPA), EC 3.6.1.-
   Dihydroneopterin + H+ + Phosphate → Dihydroneopterin phosphate + H2O  (cytoplasm)

16. ATP-dependent DNA helicase (DNTPPA_1), EC 3.6.1.67
   2-Amino-4-hydroxy-6-(erythro-1,2,3-trihydroxypropyl)dihydropteridine triphosphate + H2O → Dihydroneopterin phosphate + Diphosphate  (cytoplasm)

Genes: SCO1547, SCH69.21c, SCF43A.18, SCO1290, SCO2068, SCC75A.32c, SCO2614, SCO3400, SCO3398, SCO5141, SCO3401, folE